MNXR151407: Aromatic amino acid aminotransferase phenylalanine

Reaction: indole-3-pyruvate (MNXM315) + L-phenylalanine (MNXM741664) = 3-phenylpyruvate (MNXM730221) + L-tryptophan (MNXM741553)
Mass and charge balanced.
EC numbers: 2.6.1.28 (tryptophan--phenylpyruvate transaminase)

The same reaction in each source database:
- BiGG araphe3 (Aromatic amino acid aminotransferase phenylalanine): Phenylpyruvate + L-Tryptophan = L-Phenylalanine + Indolepyruvate C11H8NO3
- KEGG R01376 (L-tryptophan:phenylpyruvate aminotransferase): L-Tryptophan + Phenylpyruvate <=> Indolepyruvate + L-Phenylalanine
- MetaCyc 2.6.1.28-RXN: L-tryptophan + 3-phenyl-2-oxopropanoate <=> (indol-3-yl)pyruvate + L-phenylalanine
- Rhea 13741: 3-phenylpyruvate + L-tryptophan = indole-3-pyruvate + L-phenylalanine
- ModelSEED rxn01002 (L-Tryptophan:phenylpyruvate aminotransferase; L-tryptophan-alpha-ketoisocaproate aminotransferase; L-tryptophan:phenylpyruvate aminotransferase; R01376; tryptophan-phenylpyruvate transaminase): L-Tryptophan + Phenylpyruvate = L-Phenylalanine + Indolepyruvate
